Serp2: innate immunity interactions
Curated in InnateDB. Organism: Mus musculus.

Tal1 interacts with Serp2 (physical association; Serp2 dna). chromatin immunoprecipitation assay, hematopoietic progenitor cell, hematopoietic cell line, PMID 19346495